A KEGG ortholog group

Reactions catalysed:
  (3S)-3-Hydroxyacyl-CoA + NAD+ <=> 3-Oxoacyl-CoA + NADH + H+ (R01778)
  (S)-3-Hydroxybutanoyl-CoA + NAD+ <=> Acetoacetyl-CoA + NADH + H+ (R01975)
  (2S,3S)-3-Hydroxy-2-methylbutanoyl-CoA + NAD+ <=> 2-Methylacetoacetyl-CoA + NADH + H+ (R04203)
  (S)-3-Hydroxyhexadecanoyl-CoA + NAD+ <=> 3-Oxopalmitoyl-CoA + NADH + H+ (R04737)
  (S)-3-Hydroxytetradecanoyl-CoA + NAD+ <=> 3-Oxotetradecanoyl-CoA + NADH (R04739)
  (S)-3-Hydroxydodecanoyl-CoA + NAD+ <=> 3-Oxododecanoyl-CoA + NADH + H+ (R04741)
  (S)-Hydroxydecanoyl-CoA + NAD+ <=> 3-Oxodecanoyl-CoA + NADH + H+ (R04743)
  (S)-3-Hydroxyoctanoyl-CoA + NAD+ <=> 3-Oxooctanoyl-CoA + NADH + H+ (R04745)
  (S)-Hydroxyhexanoyl-CoA + NAD+ <=> 3-Oxohexanoyl-CoA + NADH + H+ (R04748)
  (3S)-3-Hydroxyadipyl-CoA + NAD+ <=> 3-Oxoadipyl-CoA + NADH + H+ (R06941)
  3-Hydroxy-5-methylhex-4-enoyl-CoA + NAD+ <=> 5-Methyl-3-oxo-4-hexenoyl-CoA + NADH + H+ (R08094)

Pathways:
  Fatty acid elongation (map00062)
  Fatty acid degradation (map00071)
  Valine, leucine and isoleucine degradation (map00280)
  Lysine degradation (map00310)
  Tryptophan metabolism (map00380)
  Butanoate metabolism (map00650)
  Pinene, camphor and geraniol degradation (map00907)
  Caprolactam degradation (map00930)
  Metabolic pathways (map01100)
  Biosynthesis of secondary metabolites (map01110)
  Microbial metabolism in diverse environments (map01120)
  Fatty acid metabolism (map01212)

Modules:
  Lysine degradation, lysine => saccharopine => acetoacetyl-CoA (M00032)
  Fatty acid elongation in mitochondria (M00085)
  beta-Oxidation (M00087)

Diseases:
  Disorders of mitochondrial fatty-acid oxidation (H00525)
  Familial hyperinsulinemic hypoglycemia (H01267)
  3-Hydroxyacyl-CoA dehydrogenase deficiency (H01364)

Functional classification:
  Enzymes > 1. Oxidoreductases > 1.1  Acting on the CH-OH group of donors > 1.1.1  With NAD+ or NADP+ as acceptor > 1.1.1.35  this ortholog

The ortholog described above: 3-hydroxyacyl-CoA dehydrogenase
KEGG ortholog K00022
Symbol: HADH
EC: 1.1.1.35

Genes in model organisms:
  Homo sapiens (human): HADH
  Mus musculus (house mouse): Hadh
  Caenorhabditis elegans (nematode): B0272.3, ech-8, ech-9, F54C8.1, hacd-1
  Rattus norvegicus (rat): Hadh
  Danio rerio (zebrafish): hadh

Cross-references:
  GO: 0003857

References:
  Vredendaal PJ et al. Human short-chain L-3-hydroxyacyl-CoA dehydrogenase: cloning and characterization of the coding sequence. Biochem Biophys Res Commun 223:718-23 (1996) PMID:8687463
  Yang SY et al. 3-Hydroxyacyl-CoA dehydrogenase and short chain 3-hydroxyacyl-CoA dehydrogenase in human health and disease. FEBS J 272:4874-83 (2005) doi:10.1111/j.1742-4658.2005.04911.x
